A KEGG ortholog group

## Functional classification
* KEGG Orthology (KO) > Brite Hierarchies > Protein families: signaling and cellular processes > Lectins
* Lectins > I-type lectins (Siglecs)

Name of this ortholog: sialic acid binding Ig-like lectin 11
KEGG ortholog K06750
Symbol: SIGLEC11

## Genes in model organisms
* Homo sapiens (human): SIGLEC11

## References
* Angata T et al. Cloning and characterization of human Siglec-11. A recently evolved signaling molecule that can interact with SHP-1 and SHP-2 and is expressed by tissue macrophages, including brain microglia. J Biol Chem 277:24466-74 (2002) doi:10.1074/jbc.M202833200
* Wang Y and Neumann H. Alleviation of neurotoxicity by microglial human Siglec-11. J Neurosci 30:3482-8 (2010) doi:10.1523/JNEUROSCI.3940-09.2010
